Organism: Xanthomonas campestris pv. campestris (strain ATCC 33913 / DSM 3586 / NCPPB 528 / LMG 568 / P 25)

Sub-pathway: D-glyceraldehyde 3-phosphate and glycerone phosphate from D-glucose
Step 2 of 4: Glucose-6-phosphate isomerase, gene pgi (XCC1771), UniProt Q8P9S7, EC 5.3.1.9
  alpha-D-glucose 6-phosphate = beta-D-fructose 6-phosphate [RHEA:11816]
  Location: Cytoplasm
  Evidence for the pathway: by sequence model
Step 4 of 4: Probable fructose-bisphosphate aldolase class 1, gene XCC3185, UniProt Q8P5Z7, EC 4.1.2.13
  beta-D-fructose 1,6-bisphosphate = D-glyceraldehyde 3-phosphate + dihydroxyacetone phosphate [RHEA:14729]

Sub-pathway: D-glyceraldehyde 3-phosphate from glycerone phosphate
Step 1 of 1: Triosephosphate isomerase, gene tpiA (XCC2531), UniProt Q8P7T0, EC 5.3.1.1
  D-glyceraldehyde 3-phosphate = dihydroxyacetone phosphate [RHEA:18585]
  Location: Cytoplasm
  Function: Involved in the gluconeogenesis. Catalyzes stereospecifically the conversion of dihydroxyacetone phosphate (DHAP) to D-glyceraldehyde-3-phosphate (G3P).
  Evidence for the pathway: by sequence model

Sub-pathway: pyruvate from D-glyceraldehyde 3-phosphate
Step 2 of 5: Phosphoglycerate kinase, gene pgk (XCC3188), UniProt Q8P5Z4, EC 2.7.2.3
  (2R)-3-phosphoglycerate + ATP = (2R)-3-phospho-glyceroyl phosphate + ADP [RHEA:14801]
  Location: Cytoplasm
  Evidence for the pathway: by sequence model
Step 3 of 5: 2,3-bisphosphoglycerate-dependent phosphoglycerate mutase, gene gpmA (XCC2712), UniProt Q8P7A1, EC 5.4.2.11
  (2R)-2-phosphoglycerate = (2R)-3-phosphoglycerate [RHEA:15901]
  Evidence for the pathway: by sequence model
Step 4 of 5: Enolase, gene eno (XCC1700), UniProt Q8P9Z3, EC 4.2.1.11
  (2R)-2-phosphoglycerate = phosphoenolpyruvate + H2O [RHEA:10164]
  Cofactors: Mg(2+)
  Location: Cytoplasm. Secreted. Cell surface
  Evidence for the pathway: by sequence model

Pathway: glycolysis (carbohydrate degradation) in Xanthomonas campestris pv. campestris (strain ATCC 33913 / DSM 3586 / NCPPB 528 / LMG 568 / P 25).
